An enzyme

Reaction
(3S)-2,3-epoxy-2,3-dihydrosqualene = beta-amyrin

Reactions in KEGG
(S)-2,3-Epoxysqualene <=> beta-Amyrin (R06469)

Substrates
(3S)-2,3-epoxy-2,3-dihydrosqualene

Products
beta-amyrin

Pathways
Sesquiterpenoid and triterpenoid biosynthesis (map00909)
Biosynthesis of various plant secondary metabolites (map00999)
Metabolic pathways (map01100)
Biosynthesis of secondary metabolites (map01110)

This enzyme is beta-amyrin synthase.
EC 5.4.99.39
Class: Isomerases > Intramolecular transferases > Transferring other groups
Systematic name: (3S)-2,3-epoxy-2,3-dihydrosqualene mutase (cyclizing, beta-amyrin-forming)
Also called: 2,3-oxidosqualene beta-amyrin cyclase; AsbAS1; BPY; EtAS; GgbAS1; LjAMY1; MtAMY1; PNY; BgbAS

Comment
Some organism possess a monofunctional beta-amyrin synthase [3,4,6-11], other have a multifunctional enzyme that also catalyses the synthesis of alpha-amyrin (EC 5.4.99.40) [5] or lupeol (EC 5.4.99.41) [6].

Orthologs
lupeol synthase 2 (LUP2, K15815): Arabidopsis LUP2
alpha/beta-amyrin synthase (PSM, K20658)
delta/alpha/beta-amyrin synthase (TTS2, K21928)
beta-amyrin synthase (LUP4, K15813): Arabidopsis BAS

History
EC 5.4.99.39 created 2011

References
Abe I Ebizuka Y et al. Purification of squalene-2,3-epoxide cyclases from cell suspension cultures of Rabdosia japonica Hara. FEBS Lett 249:100-104 (1989)
Abe I et al. Purification of 2,3-oxdosqualene:beta-amyrin cyclase from pea seedlings. Chem Pharm Bull 37:536 (1989)
Kushiro T et al. Beta-amyrin synthase--cloning of oxidosqualene cyclase that catalyzes the formation of the most popular triterpene among higher plants. Eur J Biochem 256:238-44 (1998) PMID:9746369
Hayashi H et al. Cloning and characterization of a cDNA encoding beta-amyrin synthase involved in glycyrrhizin and soyasaponin biosyntheses in licorice. Biol Pharm Bull 24:912-6 (2001) PMID:11510484
Husselstein-Muller T et al. Molecular cloning and expression in yeast of 2,3-oxidosqualene-triterpenoid cyclases from Arabidopsis thaliana. Plant Mol Biol 45:75-92 (2001) PMID:11247608
Iturbe-Ormaetxe I et al. Molecular cloning and characterization of triterpene synthases from Medicago truncatula and Lotus japonicus. Plant Mol Biol 51:731-43 (2003) PMID:12683345
Zhang H et al. Oxidosqualene cyclases from cell suspension cultures of Betula platyphylla var. japonica: molecular evolution of oxidosqualene cyclases in higher plants. Biol Pharm Bull 26:642-50 (2003) PMID:12736505
Hayashi H et al. Differential expression of three oxidosqualene cyclase mRNAs in Glycyrrhiza glabra. Biol Pharm Bull 27:1086-92 (2004) PMID:15256745
Kajikawa M et al. Cloning and characterization of a cDNA encoding beta-amyrin synthase from petroleum plant Euphorbia tirucalli L. Phytochemistry 66:1759-66 (2005) PMID:16005035
Basyuni M et al. Triterpene synthases from the Okinawan mangrove tribe, Rhizophoraceae. FEBS J 274:5028-42 (2007) PMID:17803686
Liu Y et al. Cloning and Functional Analysis of a beta-amyrin synthase gene associated with oleanolic acid biosynthesis in Gentiana straminea MAXIM. Biol Pharm Bull 32:818-24 (2009) PMID:19420748
